EZH2 promotes E2F driven SCLC tumorigenesis through modulation of apoptosis and cell cycle regulation
EZH2 promotes E2F driven SCLC tumorigenesis through modulation of apoptosis and cell cycle regulation. Roland Hubaux, et al. J Thorac Oncol. ;8(8):1102-1106. PMC3713495, Figure 4

The RB1/E2F pathway is disrupted in the vast majority of SCLCs through RB1 inactivation or E2F copy number gains. The model illustrated summarizes the different activities of E2F factors that have been described in cancer and the particular role of EZH2 that we have discovered in SCLC (circled). Besides activation of the usual cell cycle factors required for cell cycle progression, such as cyclins A and E; p107; dihydrofolate reductase; thymidine kinase; thymidylate synthetase; PCNA; or DNA polymerase α; E2F over-activation can also lead to inhibition of the cell cycle in specific scenarios through induction of p21 and activation of apoptosis. EZH2 plays an essential role in SCLC by favoring the oncogenic processes of the RB1/E2F pathway in SCLC. Specifically, EZH2 negatively regulates the expression of the pro-apoptotic factors, Puma and Bad, as well as the cell cycle inhibitor, p21, thereby promoting SCLC tumorigenicity. Given its functions in SCLC biology, our findings suggest EZH2 is a promising therapeutic target for this cancer type.

Text mining of the figure suggests these Homo sapiens genes: RB1, E2F2, E2F3, E2F1, DHFR, PCNA, BAD, EZH2
